Carinatine
KEGG compound C08523

Properties:
* Formula: C17H21NO4
* Exact mass: 303.1471
* Mol weight: 303.35

Classification:
* Phytochemical compounds > Alkaloids > Alkaloids derived from tyrosine > Isoquinoline alkaloids

Cross-references:
* CAS: 64937-89-9
* PubChem: 10716
* KNApSAcK: C00001567
* NIKKAJI: J1.638.702I
